# PsrA regulon

Organism: Aeromonas hydrophila subsp. hydrophila ATCC 7966
Source: RegPrecise 3
Regulator type: Transcription factor
Regulation mode: repressor
Size: 7 genes in 4 operons
Method: comparative genomics reconstruction; positions are relative to the first gene's start codon

Regulated operons:
Operon fadB-fadA
  Sites: TGTTAAACGAATGTTTTAAA at -123 (score 5.1); TTTTAAATAGGTGTTGAAAT at -110 (score 4.8)
  fadB (AHA_0139): Enoyl-CoA hydratase (EC 4.2.1.17) / Delta(3)-cis-delta(2)-trans-enoyl-CoA isomerase (EC 5.3.3.8) / 3-hydroxyacyl-CoA dehydrogenase (EC 1.1.1.35) / 3-hydroxybutyryl-CoA epimerase (EC 5.1.2.3)
  fadA (AHA_0138): 3-ketoacyl-CoA thiolase (EC 2.3.1.16) @ Acetyl-CoA acetyltransferase (EC 2.3.1.9)
Operon fadH
  Site: GTCCAAACATTTGTTTGAAA at -182 (score 5)
  fadH (AHA_3357): 2,4-dienoyl-CoA reductase (EC 1.3.1.34)
Operon fadI-fadJ
  Site: TTTCAATCAGCCGTATGAAA at -100 (score 4.8)
  fadI (AHA_2153): 3-ketoacyl-CoA thiolase (EC 2.3.1.16) @ Acetyl-CoA acetyltransferase (EC 2.3.1.9)
  fadJ (AHA_2154): Enoyl-CoA hydratase (EC 4.2.1.17) / Delta(3)-cis-delta(2)-trans-enoyl-CoA isomerase (EC 5.3.3.8) / 3-hydroxyacyl-CoA dehydrogenase (EC 1.1.1.35) / 3-hydroxybutyryl-CoA epimerase (EC 5.1.2.3)
Operon psrA-fadE1
  Site: TTTTAAACATTCGTTTAAGT at -30 (score 5.4)
  psrA (AHA_1345): Predicted transcriptional regulator for fatty acid degradation PsrA, TetR family
  fadE1 (AHA_1346): Acyl-CoA dehydrogenase, short-chain specific (EC 1.3.99.2)

Biological process: Fatty acid degradation
Effector: Oleate
Regulator family: TetR
Regulator locus tag: AHA_1345
Regulog: PsrA - Psychromonadaceae/Aeromonadales
